Involvement of overweight and lipid metabolism in the development of pulmonary hypertension under conditions of chronic intermittent hypoxia
Involvement of overweight and lipid metabolism in the development of pulmonary hypertension under conditions of chronic intermittent hypoxia. Patricia Siques, et al. Pulm Circ. 2020 Jul-Sep;10(1 Suppl):42-49. PMC7557786, F3

Schematic diagram of the pathway involved in the hepatic de novo biosynthesis of triglycerides.Chol: total cholesterol; HMG CoA R: 3-hydroxy-3-methylglutaryl CoA reductase; SREBP-1: sterol regulatory element-binding proteins1; SREBP-2: sterol regulatory element-binding proteins 2; SCD-1: stearoyl-CoA desaturase; TG: triglycerides; HIF-1α: hypoxia-induced factor-1α.

Automatic matches of the figure's words to Homo sapiens gene names (unchecked): HIF1A, SREBF2, SREBF1
